Organism: Rattus norvegicus
Source: CORUM 5.0

Subunits:
Drd5
Gabrg2

Complex: Drd5-Gabrg2 complex